MNXR190904: Cytidylate kinase (dCMP,dGTP)

Reaction: CMP + H(+) + dGDP = cytidine + dGTP
Mass and charge balanced.
Compounds:
- CMP (MNXM1103302; chebi:60377), C9H12N3O8P, charge -2, SMILES NC1=NC(=O)N([C@@H]2O[C@H](COP(=O)([O-])[O-])[C@@H](O)[C@H]2O)C=C1
- H(+) (MNXM1; mnx:PROTON), H, charge 1, SMILES [H+]
- dGDP (MNXM436; chebi:58595), C10H12N5O10P2, charge -3, SMILES NC1=NC2=C(N=CN2[C@H]2C[C@H](O)[C@@H](COP(=O)([O-])OP(=O)([O-])[O-])O2)C(=O)N1
- cytidine (MNXM1363925; chebi:17562), C9H13N3O5, charge 0, SMILES NC1=NC(=O)N([C@@H]2O[C@H](CO)[C@@H](O)[C@H]2O)C=C1
- dGTP (MNXM344; chebi:61429), C10H12N5O13P3, charge -4, SMILES NC1=NC2=C(N=CN2[C@H]2C[C@H](O)[C@@H](COP(=O)([O-])OP(=O)([O-])OP(=O)([O-])[O-])O2)C(=O)N1
EC numbers: 2.7.1.48 (uridine/cytidine kinase)

The same reaction in each source database:
- BiGG CYTK11_1 (Cytidylate kinase (dCMP,dGTP)): CMP C9H12N3O8P + DGDP C10H12N5O10P2 = Cytidine + DGTP C10H12N5O13P3
- BiGG DGTCY (DGTP:cytidine 5'-phosphotransferase): CMP C9H12N3O8P + DGDP C10H12N5O10P2 + H+ = Cytidine + DGTP C10H12N5O13P3
- ModelSEED rxn01510 (dGTP:cytidine 5'-phosphotransferase; R02091): dGTP + Cytidine = CMP + H+ + dGDP
- VMH URIK13: dGTP + Cytidine => h + CMP + dGDP
